MNXR132240: non-specific serine/threonine protein kinase

Reaction: GSKalpha peptide + ATP = phosphorylated GSKalpha peptide + ADP
Not balanced or not checked.
EC numbers: 2.7.11.1 (non-specific serine/threonine protein kinase)

The same reaction in each source database:
- SABIO-RK 13687: ATP + GSKalpha peptide = ADP + phosphorylated GSKalpha peptide
